Organism: Drosophila melanogaster

Ligands in cell-cell communication lists:
1. Wnt10: listed by FlyPhoneDB, FlyPhoneDB2; WNT signaling pathway; high rank; annotation
2. Wnt2 (Protein Wnt-2): listed by FlyPhoneDB, FlyPhoneDB2; WNT signaling pathway; high rank; annotation
3. Wnt4 (Protein Wnt-4): listed by FlyPhoneDB, FlyPhoneDB2; WNT signaling pathway; high rank; annotation
4. Wnt5 (Protein Wnt-5): listed by FlyPhoneDB, FlyPhoneDB2; WNT signaling pathway; high rank; annotation
5. Wnt6: listed by FlyPhoneDB, FlyPhoneDB2; WNT signaling pathway; high rank; annotation
6. wg (Protein wingless): listed by FlyPhoneDB, FlyPhoneDB2; WNT signaling pathway; high rank; annotation
7. Fur2 (Furin-like protease 2): listed by FlyPhoneDB2; other; moderate rank; prediction
8. fz4 (Frizzled-4): listed by FlyPhoneDB2; other; moderate rank; prediction
9. wntD (Wnt inhibitor of Dorsal protein): listed by FlyPhoneDB2; other; moderate rank; prediction

Receptor: fz2
Protein name: Frizzled-2